Glycan: (Glc)1 (Glc-1,5-lactone)1
KEGG glycan G10590

Properties
- Mass: 340.3
- Composition: (Glc)1 (Glc-1,5-lactone)1

Reactions
- Cellobiose + Oxygen <=> G10590 + Hydrogen peroxide (R06244, EC 1.1.99.18)
- Cellobiose + Acceptor <=> G10590 + Reduced acceptor (R06246, EC 1.1.99.18)
- Cellobiose + Quinone <=> G10590 + Hydroquinone (R06247, EC 1.1.99.18)

Comment
- Same as: C01093
